ratushny3 (SBML model, repository ICB-DCM/solverstudy)

Compartments: univ (size 1) GO:0005623

Species
- P1: initial 0; GO:0003675
- P2: initial 0; GO:0003675
- Target: initial 0

Reactions
1. ___r1: (nothing) => P1
   rate = ks * (k0 + (dsp1p2kd / ka)^h) / (1 + (dsp1p2kd / ka)^h)
2. ___r2: P1 => (nothing)
   rate = __RATE__ * P1
   with __RATE__ = 0.1
3. ___r3: (nothing) => P2
   rate = ks * (k0 + (dsp1p2kd / ka)^h) / (1 + (dsp1p2kd / ka)^h)
4. ___r4: P2 => (nothing)
   rate = __RATE__ * P2
   with __RATE__ = 0.1
5. ___r5: (nothing) => Target
   rate = ks * (k0 + (dsp1p2kd / ka)^h) / (1 + (dsp1p2kd / ka)^h)
6. ___r6: Target => (nothing)
   rate = __RATE__ * Target
   with __RATE__ = 0.1

Rules and equations
- dsp1p2kd = Kd / 2 * (1 + (dsp1ksp + P2 * univ) / Kd - ((1 + (dsp1ksp + P2 * univ) / Kd)^2 - 4 * dsp1ksp * P2 * univ / Kd^2)^0.5)
- dsp1ksp = Ksp / 2 * (1 + (s + P1 * univ) / Ksp - ((1 + (s + P1 * univ) / Ksp)^2 - 4 * s * P1 * univ / Ksp^2)^0.5)

Parameters
Kd = 1e-05; Ksp = 0.001; h = 2; k0 = 0.1; ka = 40; ks = 10; ku = 0.1; s = 1000